Relations of Homo sapiens EPHA6 in Comparative Toxicogenomics Database, through Pathway Commons
Pathway Commons computed the links between genes from records about chemicals. Many just mean that two genes share a chemical or a treatment in the cited papers.

EPHA6 has its expression controlled by NOG [PMID 27188386].
EPHA6 is affected by CGP 52608 [PMID 28238834]; N(alpha)-methyl-L-tryptophan [PMID 31054353]; acrylamide [PMID 32763439]; aflatoxin B1 [PMID 27153756, 30157460]; aristolochic acid A [PMID 33212167]; benzo[a]pyrene [PMID 27901495]; carbamazepine [PMID 25979313]; copper(II) sulfate [PMID 19549813]; dorsomorphin [PMID 27188386]; iron dichloride [PMID 35984750]; paracetamol [PMID 26690555]; permethrin [PMID 37047231]; triclosan [PMID 30510588]; valproic acid [PMID 23179753, 24383497, 26272509, 27188386, 29154799].
EPHA6 is in a complex with RORA.